Organism: Escherichia coli K-12
EC: 6.3.2.6
Copies in the complex: 3

Reactions catalysed
5-amino-1-(5-phospho-D-ribosyl)imidazole-4-carboxylate + L-Aspartic acid + Adenosine triphosphate => SAICAR + Phosphate + Adenosine diphosphate + Hydrogen Ion

Function
Involved in ATP binding. ATP + 5-amino-1-(5-phospho-D- ribosyl)imidazole-4-carboxylate + L-aspartate = ADP + phosphate + (S)-2-(5-amino-1-(5-phospho-D-ribosyl)imidazole-4- carboxamido)succinate.

Enzyme or complex: phosphoribosylaminoimidazole-succinocarboxamide synthase (Phosphoribosylaminoimidazole-succinocarboxamide synthase, purC, UniProt P0A7D7)